EC 3.1.1.73: feruloyl esterase (BRENDA) (part 3 of 13)
Reaction: feruloyl-polysaccharide + H2O = ferulate + Polysaccharide

Wang, X.; Geng, X.; Egashira, Y.; Sanada, H. Purification and characterization of a feruloyl esterase from the intestinal bacterium Lactobacillus acidophilus (2004), Appl. Environ. Microbiol., 70, 2367-2372.
Organisms: Lactobacillus acidophilus, Lactobacillus acidophilus IFO 13951
Natural substrates and products: feruloyl polysaccharide + H2O -> ferulic acid + ? (involved in the degradation of plant cell wall material, breaks ferulic acid cross-links between cell wall components) [Lactobacillus acidophilus, Lactobacillus acidophilus IFO 13951]
Substrates and products: 5-O-feruloyl-L-arabinofuranose + H2O -> ferulic acid + L-arabinofuranose [Lactobacillus acidophilus, Lactobacillus acidophilus IFO 13951]
Metals and ions: Na+ has no effect [Lactobacillus acidophilus]
Inhibitors (-): Ca2+ (slight inhibition) [Lactobacillus acidophilus]; Cu2+ (5 mM, almost complete inhibition) [Lactobacillus acidophilus]; dithiothreitol (slight inhibition) [Lactobacillus acidophilus]; EDTA (slight inhibition) [Lactobacillus acidophilus]; Fe3+ (5 mM, almost complete inhibition) [Lactobacillus acidophilus]; Mn2+ (slight inhibition) [Lactobacillus acidophilus]; NH4+ (slight inhibition) [Lactobacillus acidophilus]
KM: 0.095 mM for 5-O-feruloyl-L-arabinofuranose (pH 5.6, 37°C) [Lactobacillus acidophilus]
Localisation: extracellular [Lactobacillus acidophilus]
Subunits: monomer (1 * 36000, SDS-PAGE, native mass by native PAGE) [Lactobacillus acidophilus]
Molecular weight: a molecular weight of 12400 Da estimated by gel filtration, the difference between the molecular weights obtained using SDS or native PAGE and gel filtration might be caused by an affinity of the enzyme to the silica gel particles used for the chromatography [Lactobacillus acidophilus]; 36000 Da (native PAGE) [Lactobacillus acidophilus]
pH optimum: 5.6 [Lactobacillus acidophilus]
pH range: 4.3-7.5 (highest activity between pH 5.3 and 6.5) [Lactobacillus acidophilus]
Temperature optimum: 37 °C [Lactobacillus acidophilus]
Thermal stability: 37 °C (purified enzyme, no loss of activity within 2 h) [Lactobacillus acidophilus]; 45 °C (purified enzyme, 68% loss of activity within 5 min) [Lactobacillus acidophilus]; 65 °C (purified enzyme, 98% loss of activity within 5 min) [Lactobacillus acidophilus]; 75 °C (purified enzyme, complete loss of activity within 5 min) [Lactobacillus acidophilus]
Names used: hydroxycinnamoyl esterase [Lactobacillus acidophilus]

Faulds, C.B.; Sancho, A.I.; Bartolome, B. Mono- and dimeric ferulic acid release from brewer's spent grain by fungal feruloyl esterases (2002), Appl. Microbiol. Biotechnol., 60, 489-494.
Organisms: Aspergillus niger, Humicola insolens
Natural substrates and products: feruloyl polysaccharide + H2O -> ferulic acid + ? (involved in the degradation of plant cell wall material, breaks ferulic acid cross-links between cell wall components) [Aspergillus niger]; feruloyl polysaccharide + H2O -> ferulic acid + ? (involved in the degradation of plant cell wall material, breaks ferulic acid cross-links between cell wall components; product: monomeric and 5,5 dimeric forms released from insoluble plant cell wall material) [Humicola insolens]
Substrates and products: methyl caffeate + H2O -> caffeic acid + methanol [Aspergillus niger, Humicola insolens]; methyl ferulate + H2O -> ferulic acid + methanol (most effective substrate) [Aspergillus niger, Humicola insolens]; methyl p-coumarate + H2O -> p-coumaric acid + methanol [Aspergillus niger, Humicola insolens]; methyl sinapinate + H2O -> sinapic acid + methanol [Aspergillus niger, Humicola insolens]
Localisation: extracellular [Aspergillus niger, Humicola insolens]
Temperature optimum: 60-65 °C [Humicola insolens]
Thermal stability: no loss of activity upon short term storage on ice [Humicola insolens]; 60 °C (25% loss of activity within 10 min, 40% loss of activity within 90 min) [Humicola insolens]
Application: synthesis (potential for the production of ferulic acid as antioxidant, food preservative, anti-inflammatory agent, photoprotectant or flavor precursor) [Aspergillus niger, Humicola insolens]

Record, E.; Asther, M.; Sigoillot, C.; Pages, S.; Punt, P.J.; Delattre, M.; Haon, M.; van den Hondel, C.A.; Sigoillot, J.C.; Lesage-Meessen, L. Overproduction of the Aspergillus niger feruloyl esterase for pulp bleaching application (2003), Appl. Microbiol. Biotechnol., 62, 349-355.
Organisms: Aspergillus niger
Protein: glucose as carbon source yields a higher activity than maltose
Natural substrates and products: feruloyl polysaccharide + H2O -> ferulic acid + ? (involved in the degradation of plant cell wall material, breaks ferulic acid cross-links between cell wall components); hemicellulose + H2O -> ferulic acid + lignin + pectin + ? (hydrolysis of feruloylated oligosaccharides and diferulate cross-links)
Substrates and products: methyl ferulate + H2O -> ferulic acid + methanol; methyl sinapinate + H2O -> sinapic acid + methanol
KM: 0.75 mM for methyl ferulate
Localisation: extracellular
Subunits: x * 36000, SDS-PAGE
Molecular weight: 36000 Da (x * 36000, SDS-PAGE)
Temperature optimum: 55 °C
pI: 3.3 (isoelectric focusing)
Cloning: expressed in Aspergillus niger strain D15-26 (pyrg-)
Purification: recombinant enzyme
Application: paper production (potential use in pulp bleaching, application of recombinant FAEA in combination with laccase and xylanase for efficient delignification of wheat straw pulp)

Crepin, V.F.; Faulds, C.B.; Connerton, I.F. Identification of a type-D feruloyl esterase from Neurospora crassa (2004), Appl. Microbiol. Biotechnol., 63, 567-570.
Organisms: Neurospora crassa
Protein: fae-1 (Q9HGR3) (type D sub-class of the enzyme)
Natural substrates and products: feruloyl polysaccharide + H2O -> ferulic acid + p-coumaric acid + ? (involved in the degradation of plant cell wall material, breaks ferulic acid cross-links between cell wall components); spent grain + H2O -> ferulic acid + p-coumaric acid + ? (incubation together with xylanase; product: low percentage of p-coumaric acid); wheat bran + H2O -> ferulic acid + p-coumaric acid + ? (incubation together with xylanase; product: monomeric and dehydrodimers of ferulic acid)
Substrates and products: methyl caffeate + H2O -> caffeic acid + methanol; methyl ferulate + H2O -> ferulic acid + methanol; methyl p-coumarate + H2O -> p-coumaric acid + methanol; methyl sinapinate + H2O -> sinapic acid + methanol
Specific activity: 0.3 µmol/min/mg (methyl caffeate as substrate, pH 6.0, 37°C); 0.3 µmol/min/mg (methyl p-coumarate as substrate, pH 6.0, 37°C); 0.56 µmol/min/mg (methyl sinapinate as substrate, pH 6.0, 37°C); 0.57 µmol/min/mg (methyl ferulate as substrate, pH 6.0, 37°C)
Localisation: extracellular
Post-translational modification: glycoprotein (possible glycosylation hypothesized from the mass difference between the theoretical mass and the SDS-PAGE results)
Subunits: x * 32000, SDS-PAGE; x * 28598, calculated from the deduced amino acid sequence
Molecular weight: 28598 Da (x * 28598, calculated from the deduced amino acid sequence); 32000 Da (x * 32000, SDS-PAGE)
Cloning: expressed in Pichia pastoris GS115 (his4)
Application: nutrition (broad range of application in the agri-food industries)

Crepin, V.F.; Faulds, C.B.; Connerton, I.F. Functional classification of the microbial feruloyl esterases (2004), Appl. Microbiol. Biotechnol., 63, 647-652.
Organisms: Neurospora crassa
Protein: fae-1 (Q9HGR3)
Natural substrates and products: feruloyl polysaccharide + H2O -> ferulic acid + ? (involved in the degradation of plant cell wall material, breaks ferulic acid cross-links between cell wall components)
Substrates and products: methyl 3,4-dihydroxycinnamate + H2O -> 3,4-dihydroxycinnamic acid + methanol (i.e. methyl caffeate); methyl ferulate + H2O -> ferulic acid + methanol; methyl p-coumarate + H2O -> p-coumaric acid + methanol; no activity with methyl sinapinate
Inhibitors (-): caffeic acid methyl ester; methyl-3,4-dimethoxy cinnamate (product inhibition)
Ki: 2.5 mM for caffeic acid methyl ester (pH 6.0)
KM: 0.02 mM for methyl caffeate (pH 6.0, 37°C); 0.021 mM for methyl p-coumarate (pH 6.0, 37°C); 0.25 mM for methyl ferulate (pH 6.0, 37°C)
kcat: 0.41 s-1 for methyl p-coumarate (pH 6.0, 37°C); 4.8 s-1 for methyl caffeate (pH 6.0, 37°C); 5.24 s-1 for methyl ferulate (pH 6.0, 37°C); 12.19 s-1 for methyl p-coumarate (pH 6.0, 37°C)
Localisation: extracellular
Post-translational modification: glycoprotein (32 mannose residues can be calculated from the difference of the theoretical mass to the experimentally estimated mass)
Subunits: x * 29286, calculated from the deduced amino acid sequence, x * 35000, SDS-PAGE, x * 35040, average mass from mass spertrometry
Molecular weight: 29286 Da (x * 29286, calculated from the deduced amino acid sequence, x * 35000, SDS-PAGE, x * 35040, average mass from mass spertrometry); 35000 Da (x * 29286, calculated from the deduced amino acid sequence, x * 35000, SDS-PAGE, x * 35040, average mass from mass spertrometry); 35040 Da (x * 29286, calculated from the deduced amino acid sequence, x * 35000, SDS-PAGE, x * 35040, average mass from mass spertrometry)
pH optimum: 6
Temperature optimum: 55 °C
Temperature range: 20-80 °C (25% of activity at 20°C, 35% of activity at 80°C)
pI: 8.26 (calculated from the deduced amino acid sequence)
pH stability: 6-7.5 (stable)
Thermal stability: 55 °C (unstable above 55°C); 60 °C (80% loss of activity within 10 min, residual activity stable for at least 50 min); 70-80 °C (24% of activity when used for the standard assay with methyl ferulate as substrate)
Cloning: expressed in Pichia pastoris
Purification: recombinant enzyme
Application: nutrition (broad range of application in the agri-food industries, production of ferulic as food preservative and as potential precursor for the production of flavor and photo-active agents)
Names used: cinnamic acid hydrolases; Cinnamoyl esterase

de Vries, R.P.; vanKuyk, P.A.; Kester, H.C.; Visser, J. The Aspergillus niger faeB gene encodes a second feruloyl esterase involved in pectin and xylan degradation and is specifically induced in the presence of aromatic compounds (2002), Biochem. J., 363, 377-386.
Organisms: Aspergillus niger
Protein: faeA (O42807), faeB (Q8WZI8) (faeA (O42807): type A enzyme; feruloyl esterase type A; faeB (Q8WZI8): type B enzyme; feruloyl esterase type B)
Natural substrates and products: arabinoxylan + H2O -> ferulic acid + ? (from wheat); feruloyl polysaccharide + H2O -> ferulic acid + ? (involved in the degradation of plant cell wall material, breaks ferulic acid cross-links between cell wall components); pectin + H2O -> ferulic acid + ? (from sugar beet)
Substrates and products: ethyl ferulate + H2O -> ferulic acid + ethanol (hydrolyzed by FAEA and not FAEB with FAEA displaying the higher activity); methyl 3,5-dimethoxy-4-hydroxy-cinnamate + H2O -> 3,5-dimethoxy-4-hydroxycinnamic acid + methanol (hydrolyzed only by FAEA and not FAEB); methyl caffeate + H2O -> caffeic acid + methanol (hydrolyzed only by FAEB and not FAEA); methyl cinnamate + H2O -> cinnamic acid + methanol (hydrolyzed only by FAEB and not FAEA); methyl ferulate + H2O -> ferulic acid + methanol (hydrolyzed by FAEA and not FAEB with FAEA displaying the higher activity); no hydrolysis of methyl gallate
KM: 0.76 mM for methyl ferulate (FAEA); 1.31 mM for methyl ferulate (FAEB)
Localisation: extracellular
Post-translational modification: glycoprotein (18 glycosylation sides)
Subunits: x * 55551.4, calculated from the deduced amino acid sequence; x * 74000, SDS-PAGE of intact protein, deglycosylated protein has a mass of 60000 Da
Molecular weight: 74000 Da (x * 74000, SDS-PAGE of intact protein, deglycosylated protein has a mass of 60000 Da)
pH optimum: 6 (using methyl caffeate as substrate)
pI: 4.89 (calculated from the deduced amino acid sequence)
Names used: FAEA; FAEB; feruloyl esterase A (FAEA is more active than FAEB towards wheat arabinoxylan, whereas FAEB is more active than FAEA towards sugar-beet pectin); feruloyl esterase B (FAEA is more active than FAEB towards wheat arabinoxylan, whereas FAEB is more active than FAEA towards sugar-beet pectin)

Schubot, F.D.; Kataeva, I.A.; Blum, D.L.; Shah, A.K.; Ljungdahl, L.G.; Rose, J.P.; Wang, B.C. Structural basis for the substrate specificity of the feruloyl esterase domain of the cellulosomal xylanase Z from Clostridium thermocellum (2001), Biochemistry, 40, 12524-12532.
Organisms: Acetivibrio thermocellus
Natural substrates and products: 5-O-[(E)-feruloyl]-[O-beta-D-xylopyranosyl-(1-2)]-O-alpha-L-arabino-furanosyl-[1-3]-O-beta-D-xylopyranosyl-(1-4)-D-xylopyranose + H2O -> ferulic acid + [O-beta-D-xylopyranosyl-(1-2)]-O-alpha-L-arabino-furanosyl-[1-3]-O-beta-D-xylopyranosyl-(1-4)-D-xylopyranose; feruloyl polysaccharide + H2O -> ferulic acid + ? (involved in the degradation of plant cell wall material, breaks ferulic acid cross-links between cell wall components); hemicellulose + H2O -> ferulic acid + arabinoxylan + pectin + ? (involved in the degradation of plant cell wall material, breaks ferulic acid cross-links between cell wall components); O-(5-O-[(E)-feruloyl]-alpha-L-arabinofuranosyl)-(1-3)-O-beta-D-xylopyranosyl-(1-4)-D-xylopyranose + H2O -> ferulic acid + alpha-L-arabinofuranosyl-(1-3)-O-beta-D-xylopyranosyl-(1-4)-D-xylopyranose
Localisation: extracellular (a domain of the Clostridium thermocellums cellulosomal xylanase Z displays feruloyl esterase activity)
Crystal structure: hanging drop vapor diffusion method, cocrystals of the native enzyme with the substrate O-(5-O-[(E)-feruloyl]-alpha-L-arabinofuranosyl)-(1-3)-O-beta-D-xylopyranosyl-(1-4)-D-xylopyranose and of the S172A mutant with 5-O-[(E)-feruloyl]-[O-beta-D-xylopyranosyl-(1-2)]-O-R-L-arabino-furanosyl-[1-3]-O-beta-D-xylopyranosyl-(1-4)-D-xylopyranose
Cloning: native and mutant enzyme expressed in Escherichia coli
Purification: recombinant enzymes
Names used: FAE_XynZ; xylanase Z (a domain of the Clostridium thermocellums cellulosomal xylanase Z displays feruloyl esterase activity)

Koseki, T.; Takahashi, K.; Fushinobu, S.; Iefuji, H.; Iwano, K.; Hashizume, K.; Matsuzawa, H. Mutational analysis of a feruloyl esterase from Aspergillus awamori involved in substrate discrimination and pH dependence (2005), Biochim. Biophys. Acta, 1722, 200-208.
Organisms: Aspergillus awamori, Aspergillus awamori IFO 4033
Protein: faeA (Q9P979) (feruloyl esterase type A) [Aspergillus awamori, Aspergillus awamori IFO 4033]
Natural substrates and products: feruloyl polysaccharide + H2O -> ferulic acid + ? (involved in the degradation of plant cell wall material, breaks ferulic acid cross-links between cell wall components) [Aspergillus awamori, Aspergillus awamori IFO 4033]
Substrates and products: 1-naphthyl butyrate + H2O -> 1-naphthol + butanoate [Aspergillus awamori, Aspergillus awamori IFO 4033]; 1-naphthyl caprylate + H2O -> caprylic acid + 1-naphthol [Aspergillus awamori]; feruloyl arabinoxylan + H2O -> ferulic acid + arabinoxylan [Aspergillus awamori]; methyl caffeate + H2O -> caffeic acid + methanol [Aspergillus awamori, Aspergillus awamori IFO 4033]; methyl ferulate + H2O -> ferulic acid + methanol [Aspergillus awamori]; methyl p-coumarate + H2O -> p-coumaric acid + methanol [Aspergillus awamori]; methyl sinapinate + H2O -> sinapic acid + methanol [Aspergillus awamori, Aspergillus awamori IFO 4033]; active on alpha-naphthyl esters with chain length from C2 to C8, highest activity towards C4 ester [Aspergillus awamori, Aspergillus awamori IFO 4033]
KM: 0.017 mM for alpha-naphthylcaprylate (pH 5.0, 37°C, T72R mutant enzyme) [Aspergillus awamori]; 0.02 mM for alpha-naphthylcaprylate (pH 5.0, 37°C, Y80F mutant enzyme) [Aspergillus awamori]; 0.05 mM for alpha-naphthylcaprylate (pH 5.0, 37°C, D71I mutant enzyme) [Aspergillus awamori]; 0.079 mM for alpha-naphthylcaprylate (pH 5.0, 37°C, wild type enzyme) [Aspergillus awamori]; 0.15 mM for alpha-naphthylbutyrate (pH 5.0, 37°C, D77I mutant enzyme) [Aspergillus awamori]; 0.18 mM for alpha-naphthylbutyrate (pH 5.0, 37°C, D77N mutant enzyme) [Aspergillus awamori]; 0.29 mM for alpha-naphthylbutyrate (pH 5.0, 37°C, D71I mutant enzyme) [Aspergillus awamori]; 0.33 mM for alpha-naphthylbutyrate (pH 5.0, 37°C, wild type enzyme) [Aspergillus awamori]; 0.63 mM for alpha-naphthylbutyrate (pH 5.0, 37°C, T72R mutant enzyme) [Aspergillus awamori]; 0.63 mM for alpha-naphthylbutyrate (pH 5.0, 37°C, Y80F mutant enzyme) [Aspergillus awamori]
kcat: 0.32 s-1 for alpha-naphthylcaprylate (pH 5.0, 37°C, T72R mutant enzyme) [Aspergillus awamori]; 0.64 s-1 for alpha-naphthylcaprylate (pH 5.0, 37°C, D71I mutant enzyme) [Aspergillus awamori]; 0.85 s-1 for alpha-naphthylcaprylate (pH 5.0, 37°C, wild type enzyme) [Aspergillus awamori]; 1.09 s-1 for alpha-naphthylcaprylate (pH 5.0, 37°C, Y80F mutant enzyme) [Aspergillus awamori]; 2.33 s-1 for alpha-naphthylbutyrate (pH 5.0, 37°C, wild type enzyme) [Aspergillus awamori]; 2.7 s-1 for alpha-naphthylbutyrate (pH 5.0, 37°C, D71I mutant enzyme) [Aspergillus awamori]; 3.38 s-1 for alpha-naphthylbutyrate (pH 5.0, 37°C, Y80F mutant enzyme) [Aspergillus awamori]; 3.72 s-1 for alpha-naphthylbutyrate (pH 5.0, 37°C, D77I mutant enzyme) [Aspergillus awamori]; 3.77 s-1 for alpha-naphthylbutyrate (pH 5.0, 37°C, T72R mutant enzyme) [Aspergillus awamori]; 32.1 s-1 for alpha-naphthylbutyrate (pH 5.0, 37°C, D77N mutant enzyme) [Aspergillus awamori]
Localisation: extracellular [Aspergillus awamori]
Variants: D77I (higher catalytic efficiency towards alpha-naphtylbutyrate and alpha-naphtylcaprylate, some activity towards long-acyl chain esters, no activity towards phenolic acid methyl esters and feruloylated arabinoxylan, increased pH-optimum) [Aspergillus awamori]; D77N (increased pH-optimum) [Aspergillus awamori]; L74W (no enzyme protein detected) [Aspergillus awamori]; S172A (inactive) [Aspergillus awamori]; T72R (minor effect on activity) [Aspergillus awamori]; Y80F (higher catalytic efficiency towards alpha-naphtylbutyrate and alpha-naphtylcaprylate, increased pH-optimum) [Aspergillus awamori]
pH optimum: 5 (wild type, D71I, and T72R mutant enzymes) [Aspergillus awamori]; 6 (Y80F mutant enzyme) [Aspergillus awamori]; 7-8 (D77I mutant enzyme) [Aspergillus awamori]; 7 (D77N mutant enzyme) [Aspergillus awamori]

Giuliani, S.; Piana, C.; Setti, L.; Hochkoeppler, A.; Pifferi, P.G.; Williamson, G.; Faulds, C.B. Synthesis of pentylferulate by a feruloyl esterase from Aspergillus niger using water-in-oil microemulsions (2001), Biotechnol. Lett., 23, 325-330.
Organisms: Aspergillus niger
Natural substrates and products: feruloyl polysaccharide + H2O -> ferulic acid + ? (involved in the degradation of plant cell wall material, breaks ferulic acid cross-links between cell wall components)
Substrates and products: ferulate + pentanol <=> pentanyl ferulate + H2O (synthesis performed in cetyltrimethylammoniumbromide/hexane/pentanol water-in-oil microemulsion)
Localisation: extracellular
Molecular weight: 30000 Da
Stability: when enzyme is stored in aqueous solution activity drops to about 50% within 48 h and than remains constant for 40 days
Organic solvents: synthesis performed in cetyltrimethylammoniumbromide/hexane/pentanol water-in-oil microemulsion, no loss of enzyme activity when stored in cetyltrimethylammoniumbromide water-in-oil microemulsion within 40 days
Application: synthesis (synthesis of pentylferuate as antioxidant and flavor precursor)

Topakas, E.; Stamatis, H.; Mastihubova, M.; Biely, P.; Kekos, D.; Macris, B.J.; Christakopoulos, P. Purification and characterization of a Fusarium oxysporum feruloyl esterase (FoFAE-I) catalysing transesterification of phenolic acid esters (2003), Enzyme Microb. Technol., 33, 729-737.
Organisms: Fusarium oxysporum, Fusarium oxysporum F3
Natural substrates and products: destarched wheat bran + H2O -> ferulic acid + ? (most effective in the presence of added xylanase) [Fusarium oxysporum, Fusarium oxysporum F3]; plant cell wall + H2O -> ferulic acid + ? (involved in the degradation of plant cell wall material, breaks ferulic acid cross-links between cell wall components) [Fusarium oxysporum, Fusarium oxysporum F3]
Substrates and products: 4-nitrophenyl 2-O-trans-feruloyl-alpha-L-arabinofuranoside + H2O -> ferulic acid + 4-nitrophenyl alpha-L-arabinofuranoside (C-2 position is hydrolyzed faster and more effectively than C-5 position) [Fusarium oxysporum, Fusarium oxysporum F3]; 4-nitrophenyl 5-O-trans-feruloyl-alpha-L-arabinofuranoside + H2O -> ferulic acid + 4-nitrophenyl alpha-L-arabinofuranoside (C-2 position is hydrolyzed faster and more effectively than C-5 position) [Fusarium oxysporum]; methyl caffeate + 1-butanol -> methanol + butyl caffeate (transesterifiaction in microemulsion of hexane/1-butanol/water) [Fusarium oxysporum]; methyl caffeate + H2O -> caffeic acid + methanol [Fusarium oxysporum, Fusarium oxysporum F3]; methyl ferulate + 1-butanol -> methanol + butyl ferulate (transesterifiaction in microemulsion of hexane/1-butanol/water) [Fusarium oxysporum]; methyl ferulate + H2O -> ferulic acid + methanol [Fusarium oxysporum]; methyl p-coumarate + 1-butanol -> methanol + butyl p-coumarate (transesterifiaction in microemulsion of hexane/1-butanol/water) [Fusarium oxysporum]; methyl p-coumarate + H2O -> p-coumaric acid + methanol (most effective substrate) [Fusarium oxysporum]; methyl sinapinate + 1-butanol -> methanol + butyl sinapinate (transesterifiaction in microemulsion of hexane/1-butanol/water) [Fusarium oxysporum]; methyl sinapinate + H2O -> sinapic acid + methanol (poor substrate) [Fusarium oxysporum, Fusarium oxysporum F3]
KM: 0.06 mM for 4-nitrophenyl 2-O-trans-feruloyl-alpha-L-arabinofuranoside (pH 6.0, 45°C) [Fusarium oxysporum]; 0.2 mM for methyl p-coumarate (pH 6.0, 45°C) [Fusarium oxysporum]; 0.26 mM for methyl caffeate (pH 6.0, 45°C) [Fusarium oxysporum]; 0.6 mM for methyl ferulate (pH 6.0, 45°C) [Fusarium oxysporum]; 1.12 mM for methyl sinapinate (pH 6.0, 45°C) [Fusarium oxysporum]; 1.6 mM for 4-nitrophenyl 5-O-trans-feruloyl-alpha-L-arabinofuranoside (pH 6.0, 45°C) [Fusarium oxysporum]
kcat: 0.5 s-1 for methyl sinapinate (pH 6.0, 45°C) [Fusarium oxysporum]; 5.9 s-1 for methyl caffeate (pH 6.0, 45°C) [Fusarium oxysporum]; 6.9 s-1 for methyl ferulate (pH 6.0, 45°C) [Fusarium oxysporum]; 19.9 s-1 for methyl p-coumarate (pH 6.0, 45°C) [Fusarium oxysporum]; 166.7 s-1 for 4-nitrophenyl 5-O-trans-feruloyl-alpha-L-arabinofuranoside (pH 6.0, 45°C) [Fusarium oxysporum]; 600 s-1 for 4-nitrophenyl 2-O-trans-feruloyl-alpha-L-arabinofuranoside (pH 6.0, 45°C) [Fusarium oxysporum]
Specific activity: 6.94 µmol/min/mg (purified enzyme, pH 6.0, 45°C) [Fusarium oxysporum]
Localisation: extracellular [Fusarium oxysporum]
Subunits: monomer (1 * 31000, SDS-PAGE) [Fusarium oxysporum]
Molecular weight: 30000 Da (gel filtration) [Fusarium oxysporum]; 31000 Da (1 * 31000, SDS-PAGE) [Fusarium oxysporum]
pH optimum: 7 [Fusarium oxysporum]
Temperature optimum: 55 °C [Fusarium oxysporum]
pI: 9.5 (isoelectric focusing) [Fusarium oxysporum]
pH stability: 7-9 (fully stable at 30°C) [Fusarium oxysporum]
Thermal stability: 30 °C (fully stable at pH 7.0-9.0) [Fusarium oxysporum]
Organic solvents: Butanol (transesterifiaction in microemulsion of hexane/1-butanol/water) [Fusarium oxysporum]; hexane (transesterifiaction in microemulsion of hexane/1-butanol/water) [Fusarium oxysporum]
Application: synthesis (ferulic, p-coumaric, caffeic, and sinapinic acid have widespread industrial potential due to their antioxidant properties) [Fusarium oxysporum]
Names used: FoFAE-I [Fusarium oxysporum]

Topakas, E.; Vafiadi, C.; Stamatis, H.; Christakopoulos, P. Sporotrichum thermophile type C feruloyl esterase (StFaeC): purification, characterization, and its use for phenolic acid (sugar) ester synthesis (2005), Enzyme Microb. Technol., 36, 729-736.
Organisms: Thermothelomyces heterothallicus
Protein: strain ATCC 34628, feruloyl esterase type C
Natural substrates and products: feruloyl polysaccharide + H2O -> ferulic acid + ? (involved in the degradation of plant cell wall material, breaks ferulic acid cross-links between cell wall components); wheat bran + H2O -> ferulic acid + ?
Substrates and products: 4-nitrophenyl 2-O-trans-feruloyl-alpha-L-arabinofuranoside + H2O -> ferulic acid + 4-nitrophenyl alpha-L-arabinofuranoside (C-5 linked ferulate is hydrolyzed three times more efficiently than C-2 linked ferulate); 4-nitrophenyl 5-O-trans-feruloyl-alpha-L-arabinofuranoside + H2O -> ferulic acid + 4-nitrophenyl alpha-L-arabinofuranoside (C-5 linked ferulate is hydrolyzed three times more efficiently than C-2 linked ferulate); methyl caffeate + H2O -> caffeic acid + methanol; methyl ferulate + H2O -> ferulic acid + methanol; methyl p-coumarate + H2O -> p-coumaric acid + methanol; methyl sinapinate + H2O -> sinapic acid + methanol
KM: 0.14 mM for methyl caffeate; 0.57 mM for methyl sinapinate; 0.57 mM for 4-nitrophenyl 5-O-trans-feruloyl-alpha-L-arabinofuranoside; 0.59 mM for methyl p-coumarate; 0.62 mM for 4-nitrophenyl 2-O-trans-feruloyl-alpha-L-arabinofuranoside; 1.64 mM for methyl ferulate
kcat: 0.1 s-1 for methyl caffeate; 0.4 s-1 for methyl sinapinate; 0.5 s-1 for methyl p-coumarate; 2.6 s-1 for methyl ferulate; 3.7 s-1 for 4-nitrophenyl 2-O-trans-feruloyl-alpha-L-arabinofuranoside; 10.3 s-1 for 4-nitrophenyl 5-O-trans-feruloyl-alpha-L-arabinofuranoside
Specific activity: 3.1 µmol/min/mg (purified enzyme)
Localisation: extracellular
Subunits: dimer (2 * 23000, SDS-PAGE, native mass by native PAGE)
Molecular weight: 23000 Da (2 * 23000, SDS-PAGE, native mass by native PAGE); 43000 Da (native PAGE)
pH optimum: 6
pH range: 8 (80% of activity)
Temperature optimum: 55 °C
Temperature range: 60 °C (82% of activity)
pI: 3.1 (isoelectric focusing and cation-exchange chromatofocusing)
pH stability: 6-10 (stable, 80% of activity after 24 h at pH 10); 10 (half life at 55°C: 133 min, half life at 60°C: 55 min)
Organic solvents: activity is retained in hexane/1-butanol/water surfactantless microemulsion
Names used: StFaeC

Shin, H.D.; Chen, R.R. Production and characterization of a type B feruloyl esterase from Fusarium proliferatum NRRL 26517 (2006), Enzyme Microb. Technol., 38, 478-485.
Organisms: Fusarium proliferatum, Fusarium proliferatum NRRL 26517
Protein: feruloyl esterase type B, inorganic nitrogen salt and an esterified ferulic acid in the culture medium required for enzyme production, complex organic nitrogen sources suppress enzyme production [Fusarium proliferatum, Fusarium proliferatum NRRL 26517]
Natural substrates and products: corn bran + H2O -> ferulic acid + ? (crude enzyme preparation from the strain supplemented with a commercial xylanase can release about 32% of the alkaline-extractable ferulic acid from corn bran) [Fusarium proliferatum, Fusarium proliferatum NRRL 26517]; feruloyl polysaccharide + H2O -> ferulic acid + ? (involved in the degradation of plant cell wall material, breaks ferulic acid cross-links between cell wall components) [Fusarium proliferatum, Fusarium proliferatum NRRL 26517]
Substrates and products: methyl caffeate + H2O -> caffeic acid + methanol [Fusarium proliferatum, Fusarium proliferatum NRRL 26517]; methyl ferulate + H2O -> ferulic acid + methanol [Fusarium proliferatum, Fusarium proliferatum NRRL 26517]; methyl p-coumarate + H2O -> p-coumaric acid + methanol [Fusarium proliferatum]; no activity with methyl sinapinate [Fusarium proliferatum, Fusarium proliferatum NRRL 26517]
KM: 0.146 mM for methyl ferulate (pH 7, 40°C) [Fusarium proliferatum]; 0.196 mM for methyl caffeate (pH 7, 40°C) [Fusarium proliferatum]; 0.263 mM for methyl p-coumarate (pH 7, 40°C) [Fusarium proliferatum]
Specific activity: 2.89 µmol/min/mg (purified enzyme, pH 7, 40°C) [Fusarium proliferatum]; 3.8 µmol/min/mg (methyl ferulate as substrate, pH 7, 40°C) [Fusarium proliferatum]; 9.6 µmol/min/mg (methyl p-coumarate as substrate, pH 7, 40°C) [Fusarium proliferatum]; 13.1 µmol/min/mg (methyl caffeate as substrate, pH 7, 40°C) [Fusarium proliferatum]
Localisation: extracellular [Fusarium proliferatum]
Subunits: x * 31000, SDS-PAGE [Fusarium proliferatum]
Molecular weight: 31000 Da (x * 31000, SDS-PAGE) [Fusarium proliferatum]
pH optimum: 6.5-7.5 [Fusarium proliferatum]
Temperature optimum: 50 °C [Fusarium proliferatum]
pH stability: 5 (enzyme retains over 80% of its activity at pH 5.0 after storage at for 12 h at 4°C) [Fusarium proliferatum]; 6-8 (stable at pHs between 6 and 8) [Fusarium proliferatum]; 9 (enzyme retains over 80% of its activity at pH 9.0 after storage at for 12 h at 4°C) [Fusarium proliferatum]
Thermal stability: 50 °C (unstable above 50°C) [Fusarium proliferatum]

Faulds, C.B.; Molina, R.; Gonzalez, R.; Husband, F.; Juge, N.; Sanz-Aparicio, J.; Hermoso, J.A. Probing the determinants of substrate specificity of a feruloyl esterase, AnFaeA, from Aspergillus niger (2005), FEBS J., 272, 4362-4371.
Organisms: Aspergillus niger
Protein: type A enzyme
Natural substrates and products: feruloyl polysaccharide + H2O -> ferulic acid + ? (involved in the degradation of plant cell wall material, breaks ferulic acid cross-links between cell wall components)
Substrates and products: methyl caffeate + H2O -> caffeic acid + methanol (no activity of native enzyme, mutant enzymes are capable in hydrolyzing methyl caffeate); methyl ferulate + H2O -> ferulic acid + methanol; methyl p-coumarate + H2O -> p-coumaric acid + methanol; methyl sinapinate + H2O -> sinapic acid + methanol
KM: 0.24 mM for methyl sinapinate (pH 6.0, 37°C, native enzyme); 0.35 mM for methyl sinapinate (pH 6.0, 37°C, W260S mutant enzyme); 0.76 mM for methyl sinapinate (pH 6.0, 37°C, W260V mutant enzyme); 0.78 mM for methyl ferulate (pH 6.0, 37°C, native enzyme); 0.84 mM for methyl sinapinate (pH 6.0, 37°C, Y80S mutant enzyme); 0.88 mM for methyl ferulate (pH 6.0, 37°C, W260S mutant enzyme); 1.01 mM for methyl ferulate (pH 6.0, 37°C, W260V mutant enzyme); 1.17 mM for methyl ferulate (pH 6.0, 37°C, Y80V mutant enzyme); 1.22 mM for methyl ferulate (pH 6.0, 37°C, Y80S mutant enzyme); 1.23 mM for methyl sinapinate (pH 6.0, 37°C, Y80V mutant enzyme); 2.07 mM for methyl p-coumarate (pH 6.0, 37°C, Y80S mutant enzyme); 2.88 mM for methyl p-coumarate (pH 6.0, 37°C, Y80V mutant enzyme); 3.02 mM for methyl caffeate (pH 6.0, 37°C, Y80V mutant enzyme); 3.26 mM for methyl p-coumarate (pH 6.0, 37°C, W260S mutant enzyme); 3.84 mM for methyl caffeate (pH 6.0, 37°C, Y80S mutant enzyme); 3.99 mM for methyl p-coumarate (pH 6.0, 37°C, W260V mutant enzyme); 4.1 mM for methyl caffeate (pH 6.0, 37°C, W260S mutant enzyme); 4.26 mM for methyl p-coumarate (pH 6.0, 37°C, native enzyme); 4.72 mM for methyl caffeate (pH 6.0, 37°C, W260V mutant enzyme)
kcat: 0.01 s-1 for methyl caffeate (pH 6.0, 37°C, Y80S mutant enzyme); 0.02 s-1 for methyl caffeate (pH 6.0, 37°C, Y80V mutant enzyme); 0.031-0.51 s-1 for methyl sinapinate (pH 6.0, 37°C, Y80V mutant enzyme); 0.1 s-1 for methyl p-coumarate (pH 6.0, 37°C, Y80S mutant enzyme); 0.26 s-1 for methyl caffeate (pH 6.0, 37°C, W260V mutant enzyme); 0.26 s-1 for methyl p-coumarate (pH 6.0, 37°C, Y80V mutant enzyme); 0.29 s-1 for methyl p-coumarate (pH 6.0, 37°C, W260V mutant enzyme); 0.32 s-1 for methyl caffeate (pH 6.0, 37°C, W260S mutant enzyme); 0.49 s-1 for methyl p-coumarate (pH 6.0, 37°C, W260S mutant enzyme); 0.73 s-1 for methyl p-coumarate (pH 6.0, 37°C, native enzyme); 0.99 s-1 for methyl ferulate (pH 6.0, 37°C, W260V mutant enzyme); 1.56 s-1 for methyl ferulate (pH 6.0, 37°C, Y80S mutant enzyme); 1.6 s-1 for methyl ferulate (pH 6.0, 37°C, native enzyme); 2-3.7 s-1 for methyl sinapinate (pH 6.0, 37°C, native enzyme); 2.56 s-1 for methyl ferulate (pH 6.0, 37°C, Y80V mutant enzyme); 3.48 s-1 for methyl sinapinate (pH 6.0, 37°C, Y80S mutant enzyme); 3.5 s-1 for methyl ferulate (pH 6.0, 37°C, W260S mutant enzyme); 7.85 s-1 for methyl sinapinate (pH 6.0, 37°C, Y80V mutant enzyme); 18.33 s-1 for methyl ferulate (pH 6.0, 37°C, W260V mutant enzyme); 20.06 s-1 for methyl ferulate (pH 6.0, 37°C, W260S mutant enzyme); 27.76 s-1 for methyl sinapinate (pH 6.0, 37°C, W260S mutant enzyme); 28.28 s-1 for methyl sinapinate (pH 6.0, 37°C, W260V mutant enzyme); 70.74 s-1 for methyl ferulate (pH 6.0, 37°C, native enzyme); 84.95 s-1 for methyl sinapinate (pH 6.0, 37°C, native enzyme)
Localisation: extracellular
Variants: S133A (inactive); W260S (significantly reduced turnover, increase in alpha-helix content, broadening of substrate specificity allowing the hydrolysis of methyl caffeate); W260V (significantly reduced turnover, increase in alpha-helix content, broadening of substrate specificity allowing the hydrolysis of methyl caffeate); Y80S (significantly reduced turnover, increase in alpha-helix content, broadening of substrate specificity allowing the hydrolysis of methyl caffeate); Y80V (significantly reduced turnover, increase in alpha-helix content, broadening of substrate specificity allowing the hydrolysis of methyl caffeate)
Crystal structure: S133A mutant in complex with O-(5-O-[(E)-feruloyl]-alpha-L-arabinofuranosyl)-(1,3)-O-beta-D-xylopyranosyl-(1,4)-D-xylopyranose, hanging drop vapor diffusion method
Cloning: Y80 and W260 mutants expressed in Pichia pastoris